Curated chemical-gene interactions, Comparative Toxicogenomics Database
Organism: Danio rerio

The compound affects the expression of mRNA:
- cd99l2, col1a2, col9a2, cyp26a1, dct, ephx1, fabp10a, fabp2, fabp7a, fads2, gatm, gnat2, icn, klf2a, msh6, opn1lw1, opn1mw1, pcna, pvalb5, pvalb8, rbbp4, rbp2a, rps3, rrm2, serpina1, spon2b, tyms (PMID 21621602)

The compound results in decreased expression of mRNA:
- adamts12, calb2b, clip2, dlx5a, entpd4, fbp2, lpin1a, papss2b, pck1, runx2a, runx2b, sp7, tncb (PMID 36951524)
- cpt1b, dhfr, lhx8a, loxl3b (PMID 32553615)

The compound results in increased expression of mRNA:
- ca2, cebpb, hoxb4a, hoxb5b, slc4a2a, socs3a, tcf21 (PMID 36951524)
- cyp26a1, cyp26b1, hoxb1a, igfbp1b (PMID 32553615)

Effects on cell and tissue processes:
- the compound results in decreased cartilage development, in Embryo, Nonmammalian, Cartilage (PMID 36951524)
- the compound results in decreased cranial skeletal system development, in Embryo, Nonmammalian, Facial Bones (PMID 36951524)
- the compound affects embryo development, in Embryo, Nonmammalian, Bone and Bones (PMID 36951524)
- [Dietary Fats co-treated with the compound] affects lipid droplet formation, in Jaw (PMID 36951524)
- [Dietary Fats co-treated with the compound] affects lipid droplet formation, in Blood Vessels (PMID 36951524)
- [Dietary Fats co-treated with the compound] affects lipid droplet formation, in Head (PMID 36951524)

Compound: cyproconazole (MeSH C093628)
